# CONOTRUNCAL ANOMALY FACE SYNDROME
Organism: Homo sapiens
Source: DisGeNet, disease

Members (21):
- ARVCF, CFC1, COMT, CRKL, DGCR2, DGCR6, DGCR8, ESS2, FGF8, GATA6, GDF1, GP1BB, HIRA, JMJD1C, NKX2-5, NKX2-6, RREB1, SEC24C, TBX1, UFD1, ZFPM2